bln (ZFIN:ZDB-GENE-071205-3)
Organism: Danio rerio
Type: Gene Ontology causal activity model

Annotated activities:
- ZDB-GENE-071205-3 acts causally upstream of or within axon extension [mutant phenotype: PMID 17699608]
- ZDB-GENE-071205-3 has no recorded molecular function [no data found: GO_REF:0000015]
Other statements:
- ZDB-GENE-071205-3 has no recorded location [no data found: GO_REF:0000015]